EC 5.5.1.32: 12-epi-hapalindole U synthase (BRENDA)
MetaCyc pathways: 12-epi-hapalindole biosynthesis

Protein in Fischerella ambigua: famC4 (V5TDH6), A0A076N4W8 (V5TDH6 i.e. subunit FamC4/AmbU1, A0A076N4W8 i.e. subunit FamC1/AmbU4) [Zhu 2017]; A0A076N4W8 [Li 2015, Li 2017]; studied in [Khatri 2020]
Natural substrates and products in Fischerella ambigua: 3-geranyl-3-[(Z)-2-isocyanoethenyl]-1H-indole -> 12-epi-hapalindole U [Li 2017]
Substrates and products in Fischerella ambigua: 3-geranyl-3-[(Z)-2-isocyanoethenyl]-1H-indole -> hapalindole U [Zhu 2017]; 3-geranyl-3-[(Z)-2-isocyanoethenyl]-1H-indole -> 12-epi-hapalindole U [Li 2015]; 5-fluoro-cis-indole isonitrile geranyl diphosphate -> 5-fluoro-12-epi-hapalindole U [Khatri 2020]; 6-fluoro-cis-indole isonitrile geranyl diphosphate -> 6-fluoro-12-epi-hapalindole U [Khatri 2020]; cis-indole isonitrile geranyl diphosphate -> (10S,11R,12R,15S)-hapalindole U [Khatri 2020]
Metals and ions in Fischerella ambigua: Ca2+ (required) [Zhu 2017]
Function in Fischerella ambigua: physiological function (aromatic prenyltransferase FamD2 and FamC1 act in concert to form the tetracyclic core ring system of the hapalindoles from cis-indole isonitrile and geranyl diphosphate through a presumed biosynthetic Cope rearrangement and subsequent 6-exo-trig cyclization/electrophilic aromatic substitution reaction) [Li 2015]; physiological function (enzyme is involved in ring formation and stereochemical control in the biosynthesis of hapalindoles. FamC1 catalyzes formation of 12-epi-hapalindole U) [Li 2017]
pH optimum in Fischerella ambigua: 7.8 (assay at) [Li 2017]
Temperature optimum in Fischerella ambigua: 37 °C (assay at) [Li 2017]
Cloning in Fischerella ambigua: expression in Escherichia coli [Li 2017]; expressed in Escherichia coli BL21(DE3) cells [Khatri 2020]
Purification in Fischerella ambigua: Ni-NTA agarose column chromatography [Khatri 2020]
Names used in Fischerella ambigua: AmbU1 [Zhu 2017]; ambU4 [Zhu 2017, Li 2017]; famC1 [Zhu 2017, Li 2015, Li 2017, Khatri 2020]; FamC4 [Zhu 2017]; Stig cyclase [Khatri 2020]

Protein in Fischerella sp. ATCC 43239: studied in [Li 2017]; A0A076NBW8 [Newmister 2018]
Natural substrates and products in Fischerella sp. ATCC 43239: 3-geranyl-3-[(Z)-2-isocyanoethenyl]-1H-indole -> 12-epi-hapalindole U [Li 2017]
Substrates and products in Fischerella sp. ATCC 43239: 3-geranyl-3-[(Z)-2-isocyanoethenyl]-1H-indole -> 12-epi-hapalindole U [Newmister 2018]
Metals and ions in Fischerella sp. ATCC 43239: Ca2+ (two calcium ions per protein monomer) [Newmister 2018]
Variants in Fischerella sp. ATCC 43239: D214A (mutation of active site residue, complete loss of activity) [Newmister 2018]; D214E (mutation of active site residue, complete loss of activity) [Newmister 2018]; D214N (mutation of active site residue, complete loss of activity) [Newmister 2018]; F138S (substitution to the corresponding serine residue from FimC5, mutant produces a mixture of wild-type major product, hapalindole, and the FimC5 major product, fischerindole) [Newmister 2018]; W73M/K132M (introduction of methionine resiudes for crystallization) [Newmister 2018]; Y101F/F138S (substitution to the corresponding residues from FimC5, mutant produces a mixture of wild-type major product, hapalindole, and the FimC5 major product, fischerindole) [Newmister 2018]; Y101S (mutant shows reduces activity) [Newmister 2018]
Crystal structure in Fischerella sp. ATCC 43239: wild-type and mutants W73M/K132M, Y101F, Y101S, F138S, and Y101F/F138S. enzyme is a dimer with two calcium ions per monomer and with the active sites located at the distal ends of the protein dimer [Newmister 2018]
Cloning in Fischerella sp. ATCC 43239: expressed in Escherichia coli BL21(DE3) cells [Li 2017]; expression in Escherichia coli [Newmister 2018]
Purification in Fischerella sp. ATCC 43239: Ni-NTA agarose column chromatography [Li 2017]
Names used in Fischerella sp. ATCC 43239: famC1 [Li 2017]; HpiC1 [Li 2017, Newmister 2018]; HpiU5 [Newmister 2018]

Protein in Fischerella ambigua UTEX 1903: famC4 (V5TDH6), A0A076N4W8 (V5TDH6 i.e. subunit FamC4/AmbU1, A0A076N4W8 i.e. subunit FamC1/AmbU4) [Zhu 2017]; A0A076N4W8 [Li 2017]; studied in [Khatri 2020]
Natural substrates and products in Fischerella ambigua UTEX 1903: 3-geranyl-3-[(Z)-2-isocyanoethenyl]-1H-indole -> 12-epi-hapalindole U [Li 2017]
Substrates and products in Fischerella ambigua UTEX 1903: 3-geranyl-3-[(Z)-2-isocyanoethenyl]-1H-indole -> hapalindole U [Zhu 2017]; 5-fluoro-cis-indole isonitrile geranyl diphosphate -> 5-fluoro-12-epi-hapalindole U [Khatri 2020]; 6-fluoro-cis-indole isonitrile geranyl diphosphate -> 6-fluoro-12-epi-hapalindole U [Khatri 2020]; cis-indole isonitrile geranyl diphosphate -> (10S,11R,12R,15S)-hapalindole U [Khatri 2020]

Protein in Fischerella sp. IL-199-3-1: studied in [Li 2017]
Natural substrates and products in Fischerella sp. IL-199-3-1: 3-geranyl-3-[(Z)-2-isocyanoethenyl]-1H-indole -> 12-epi-hapalindole U [Li 2017]
Cloning in Fischerella sp. IL-199-3-1: expressed in Escherichia coli BL21(DE3) cells [Li 2017]
Purification in Fischerella sp. IL-199-3-1: Ni-NTA agarose column chromatography [Li 2017]
Names used in Fischerella sp. IL-199-3-1: famC1 [Li 2017]; FilC1 [Li 2017]

Protein in Fischerella muscicola / Fischerella sp. SAG 46.79: studied in [Li 2017]
Natural substrates and products in Fischerella muscicola / Fischerella sp. SAG 46.79: 3-geranyl-3-[(Z)-2-isocyanoethenyl]-1H-indole -> 12-epi-hapalindole U [Li 2017]
Cloning in Fischerella muscicola / Fischerella sp. SAG 46.79: expressed in Escherichia coli BL21(DE3) cells [Li 2017]
Purification in Fischerella muscicola / Fischerella sp. SAG 46.79: Ni-NTA agarose column chromatography [Li 2017]
Names used in Fischerella muscicola / Fischerella sp. SAG 46.79: famC1 [Li 2017]

Protein in Fischerella ambigua UTEX 19030: A0A076N4W8 [Li 2015]
Substrates and products in Fischerella ambigua UTEX 19030: 3-geranyl-3-[(Z)-2-isocyanoethenyl]-1H-indole -> 12-epi-hapalindole U [Li 2015]

Protein in Fischerella muscicola UTEX 1829: studied in [Li 2017]
Natural substrates and products in Fischerella muscicola UTEX 1829: 3-geranyl-3-[(Z)-2-isocyanoethenyl]-1H-indole -> 12-epi-hapalindole U [Li 2017]

References:
[Zhu 2017] Zhu, Q.; Liu, X. Discovery of a calcium-dependent enzymatic cascade for the selective assembly of hapalindole-type alkaloids on the biosynthetic origin of hapalindole U (2017), Angew. Chem. Int. Ed. Engl., 56, 9062-9066 .
[Li 2015] Li, S.; Lowell, A.N.; Yu, F.; Raveh, A.; Newmister, S.A.; Bair, N.; Schaub, J.M.; Williams, R.M.; Sherman, D.H. Hapalindole/ambiguine biogenesis is mediated by a cope rearrangement, C-C bond-forming cascade (2015), J. Am. Chem. Soc., 137, 15366-15369 .
[Li 2017] Li, S.; Lowell, A.; Newmister, S.; Yu, F.; Williams, R.; Sherman, D. Decoding cyclase-dependent assembly of hapalindole and fischerindole alkaloids (2017), Nat. Chem. Biol., 13, 467-469 .
[Newmister 2018] Newmister, S.A.; Li, S.; Garcia-Borras, M.; Sanders, J.N.; Yang, S.; Lowell, A.N.; Yu, F.; Smith, J.L.; Williams, R.M.; Houk, K.N.; Sherman, D.H. Structural basis of the Cope rearrangement and cyclization in hapalindole biogenesis (2018), Nat. Chem. Biol., 14, 345-351.
[Khatri 2020] Khatri, Y.; Hohlman, R.M.; Mendoza, J.; Li, S.; Lowell, A.N.; Asahara, H.; Sherman, D.H. Multicomponent microscale biosynthesis of unnatural cyanobacterial indole alkaloids (2020), ACS Synth. Biol., 9, 1349-1360.